Pathway: L-tryptophan biosynthesis
Organism: Nostoc sp. (strain PCC 7120 / SAG 25.82 / UTEX 2576)

Class: Amino-acid biosynthesis

Sub-pathway: L-tryptophan from chorismate
Step 2 of 5: Anthranilate phosphoribosyltransferase 1, gene trpD1 (all0409), UniProt Q8YZP8, EC 2.4.2.18
  N-(5-phospho-beta-D-ribosyl)anthranilate + diphosphate = 5-phospho-alpha-D-ribose 1-diphosphate + anthranilate [RHEA:11768]
  Cofactors: Mg(2+)
  Evidence for the pathway: by sequence model
Step 2 of 5: Anthranilate phosphoribosyltransferase 2, gene trpD2 (alr1153), UniProt Q8YXQ9, EC 2.4.2.18
  N-(5-phospho-beta-D-ribosyl)anthranilate + diphosphate = 5-phospho-alpha-D-ribose 1-diphosphate + anthranilate [RHEA:11768]
  Cofactors: Mg(2+)
  Function: Catalyzes the transfer of the phosphoribosyl group of 5-phosphorylribose-1-pyrophosphate (PRPP) to anthranilate to yield N-(5'-phosphoribosyl)-anthranilate (PRA).
  Evidence for the pathway: by sequence model
Step 3 of 5: N-(5'-phosphoribosyl)anthranilate isomerase, gene trpF (all5288), UniProt Q8YLL0, EC 5.3.1.24
  N-(5-phospho-beta-D-ribosyl)anthranilate = 1-(2-carboxyphenylamino)-1-deoxy-D-ribulose 5-phosphate [RHEA:21540]
  Evidence for the pathway: by sequence model
Step 5 of 5: Tryptophan synthase beta chain 1, gene trpB1 (all0410), UniProt Q8YZP7, EC 4.2.1.20
  (1S,2R)-1-C-(indol-3-yl)glycerol 3-phosphate + L-serine = D-glyceraldehyde 3-phosphate + L-tryptophan + H2O [RHEA:10532]
  Cofactors: pyridoxal 5'-phosphate
  Function: The beta subunit is responsible for the synthesis of L-tryptophan from indole and L-serine.
Step 5 of 5: Tryptophan synthase beta chain 2, gene trpB2 (all3794), UniProt Q8YQM6, EC 4.2.1.20
  (1S,2R)-1-C-(indol-3-yl)glycerol 3-phosphate + L-serine = D-glyceraldehyde 3-phosphate + L-tryptophan + H2O [RHEA:10532]
  Cofactors: pyridoxal 5'-phosphate
